MNXR184868: reaction in the MetaNetX namespace

Reaction: 17-4-hydroxyphenylheptadecanoyl-PpsAE (MNXM1091428) + AMP (MNXM728294) = 17-(4-hydroxyphenyl)heptadecanoyl-5'-AMP (MNXM162732) + ACP (MNXM740696)
Not balanced or not checked.
Compounds:
- 17-4-hydroxyphenylheptadecanoyl-PpsAE (MNXM1091428; seedM:cpd36737), C37H62N3O10PS*2, charge 0, SMILES [*][NH2+][C@@H](COP(=O)([O-])OCC(C)(C)[C@@H](O)C(=O)NCCC(=O)NCCSC(=O)CCCCCCCCCCCCCCCCC1=CC=C(O)C=C1)C([*])=O
- AMP (MNXM728294; chebi:456215), C10H12N5O7P, charge -2, SMILES NC1=NC=NC2=C1N=CN2[C@@H]1O[C@H](COP(=O)([O-])[O-])[C@@H](O)[C@H]1O
- 17-(4-hydroxyphenyl)heptadecanoyl-5'-AMP (MNXM162732; chebi:91234), C33H49N5O9P, charge -1, SMILES NC1=NC=NC2=C1N=CN2[C@@H]1O[C@H](COP(=O)([O-])OC(=O)CCCCCCCCCCCCCCCCC2=CC=C(O)C=C2)[C@@H](O)[C@H]1O
- ACP (MNXM740696; seedM:cpd11493)

The same reaction in each source database:
- ModelSEED rxn42924: ACP + 17-(4-hydroxyphenyl)heptadecanoyl adenylate = AMP + H+ + 17-4-hydroxyphenylheptadecanoyl-PpsAE
